Pathway figure: Paracrine networks acting downstream of epithelial ESR1 in the mouse uterus during implantation
Paper: Uterine Epithelial Estrogen Receptor-α Controls Decidualization via a Paracrine Mechanism. S. Pawar, et al. Mol Endocrinol. 2015 Sep;29(9):1362-1374. PMC4552438, F8
Text mining of the figure suggests these Homo sapiens genes: LIF, ESR1, LIFR, PGR, HBEGF, IHH, PTCH1, EGFR, BMP2

Caption: Schematic model of the paracrine networks acting downstream of epithelial ESR1 in the mouse uterus during implantation. In the preimplantation uterus, E contributed by the preovulatory surge at the estrous stage acts through its receptor, ESR1, to induce LIF production in the glands during days 1–3 of gestation. LIF, secreted from the glands, acts via the LIF receptors on the luminal epithelium to activate ERK signaling pathway in a synergistic fashion by acting in concert with P, which acts through its receptor PGR. The JAK-STAT3 pathway is not activated by LIF in the luminal epithelial cells at this time. Activated ERK1/2 then induces the expression of Ihh in the luminal epithelium. IHH secreted from the luminal epithelium activates the IHH-PTCH1-COUPTFII signaling cascade in the uterine stromal cells. This chain of signaling events promotes stromal proliferation and differentiation, which are key events during implantation. BMP2, bone morphogenetic protein 2; LIFR, LIF receptor. EGF, Epidermal growth factor; HBEGF, Heparin-binding EGF-like growth factor.
